Left side:
- butan-1-ol: CHEBI:28885; formula C4H10O, charge 0; SMILES CCCCO
- propanoyl-CoA [propionyl-CoA(4−)]: CHEBI:57392; formula C24H36N7O17P3S, charge -4; SMILES CCC(=O)SCCNC(=O)CCNC(=O)[C@H](O)C(C)(C)COP(=O)([O-])OP(=O)([O-])OC[C@H]1O[C@@H](n2cnc3c(N)ncnc32)[C@H](O)[C@@H]1OP(=O)([O-])[O-]
Right side:
- butyl propanoate [butyl propionate]: CHEBI:89831; formula C7H14O2, charge 0; SMILES CCCCOC(=O)CC
- CoA [coenzyme A(4−)]: CHEBI:57287; formula C21H32N7O16P3S, charge -4; SMILES CC(C)(COP(=O)([O-])OP(=O)([O-])OC[C@H]1O[C@@H](n2cnc3c(N)ncnc32)[C@H](O)[C@@H]1OP(=O)([O-])[O-])[C@@H](O)C(=O)NCCC(=O)NCCS
Reaction SMILES (left to right): CCCCO.CCC(=O)SCCNC(=O)CCNC(=O)[C@H](O)C(C)(C)COP(=O)([O-])OP(=O)([O-])OC[C@H]1O[C@@H](N2C=NC3=C2N=CN=C3N)[C@H](O)[C@@H]1OP(=O)([O-])[O-]>>CCCCOC(=O)CC.CC(C)(COP(=O)([O-])OP(=O)([O-])OC[C@H]1O[C@@H](N2C=NC3=C2N=CN=C3N)[C@H](O)[C@@H]1OP(=O)([O-])[O-])[C@@H](O)C(=O)NCCC(=O)NCCS
Status: approved, chemically balanced.

Enzymes curated in Swiss-Prot (3 proteins, 3 organisms):
- Actinidia deliciosa (Kiwi): AT9, Alcohol acyltransferase 9 (P0DO25; physiological direction left-to-right; experimental; PMID:21450321)
- Actinidia eriantha (Velvet vine) (Actinidia fulvicoma var. lanata): AT9, Alcohol acyltransferase 9 (A0A068BIF1; physiological direction left-to-right; experimental; PMID:21450321)
- Actinidia chinensis var. chinensis (Chinese soft-hair kiwi): AT9, Alcohol acyltransferase 9 (A0A2R6PLK2; physiological direction left-to-right; by similarity)

Literature: PMID:21450321

These participants make up RHEA:64644: butan-1-ol + propanoyl-CoA = butyl propanoate + CoA
Cross-references: MetaCyc RXN-18668
